MNXR112886: 18-hydroxyoleate:lipid-hydroperoxide oxidoreductase (9,10-epoxidising)

Reaction: a hydroperoxy polyunsaturated fatty acid (MNXM16642) + 18-hydroxy-(9Z)-octadecenoate (MNXM5428) = 18-hydroxy-9,10-epoxy-octadecanoate (MNXM5585) + Alcohol (MNXM730842)
Not balanced or not checked.
Compounds:
- a hydroperoxy polyunsaturated fatty acid (MNXM16642; chebi:134019), CHO4*, charge -1, SMILES O=C([O-])[*]OO
- 18-hydroxy-(9Z)-octadecenoate (MNXM5428; chebi:78424), C18H33O3, charge -1, SMILES O=C([O-])CCCCCCC/C=C\CCCCCCCCO
- 18-hydroxy-9,10-epoxy-octadecanoate (MNXM5585; chebi:137457), C18H33O4, charge -1, SMILES O=C([O-])CCCCCCCC1OC1CCCCCCCCO
- Alcohol (MNXM730842; keggC:C00069), H4O*, charge 0, SMILES [H]O[*]([H])([H])[H]
EC numbers: 1.11.2.3 (plant seed peroxygenase)

The same reaction in each source database:
- KEGG R09463 (18-hydroxyoleate:lipid-hydroperoxide oxidoreductase (9,10-epoxidising)): 18-Hydroxyoleate + Lipid hydroperoxide <=> 9,10-Epoxy-18-hydroxystearate + Alcohol
